Reaction pattern (SMIRKS) and its reactant and product patterns
[#8:11]([H])-[c:6]1[c:5][c:4][c:1]([c:10][n:9]1)-[#6:2](-[#1,#6:7])=[O:8]
[#8:11]([H])-[c:6]1[c:5][c:4][c:1][c:10][n:9]1.[#8-]-[#6:2](-[#1,#6:7])=[O:8]

Rule 2-Hydroxy 3 or 5-aldo/keto pyridine derivative > 2-Hydroxypyridine derivative + Carboxylate: [#8:11]([H])-[c:6]1[c:5][c:4][c:1]([c:10][n:9]1)-[#6:2](-[#1,#6:7])=[O:8]>>[#8:11]([H])-[c:6]1[c:5][c:4][c:1][c:10][n:9]1.[#8-]-[#6:2](-[#1,#6:7])=[O:8]